One subsystem of OptFlux repository model iBP722, a genome-scale metabolic model of an organism that the file does not name: 5 reactions and 5 genes.
The model file names no subsystems; reactions are grouped by the subsystem or pathway that their identifiers have in BiGG, VMH, KEGG or MetaCyc, so a group may be only a fragment of its pathway.

1. acetyl-CoA:L-serine O-acetyltransferase, EC 2.3.1.30
   L-Serine + Acetyl-CoA ⇌ O-Acetyl-L-serine + CoA  (cytosol)
   Genes: Asuc_0384

2. O3-acetyl-L-serine:hydrogen-sulfide 2-amino-2-carboxyethyltransferase, EC 2.5.1.47
   O-Acetyl-L-serine + Hydrogen sulfide → Acetate + L-Cysteine  (cytosol)
   Genes: Asuc_2108

3. L-Cysteine hydrogen-sulfide-lyase (deaminating, EC 4.4.1.8, 4.4.1.1
   H2O + L-Cysteine ⇌ NH4+ + Pyruvate + Hydrogen sulfide  (cytosol)
   Genes: Asuc_2108 or Asuc_1135

4. adenosine 3',5'-bisphosphate,sulfite:oxidized-thioredoxin oxidoreductase (3'-phosphoadenosine-5'-phosphosulfate -forming), EC 1.8.4.8
   3'-Phosphoadenylyl sulfate + Thioredoxin → Thioredoxin disulfide + Adenosine 3',5'-bisphosphate + Sulfite  (cytosol)
   Genes: Asuc_1690

5. Adenosine 3',5'-bisphosphate 3'-phosphohydrolase, EC 3.1.3.7
   H2O + Adenosine 3',5'-bisphosphate → AMP + Orthophosphate  (cytosol)
   Genes: Asuc_0226

Genes: Asuc_2108, Asuc_1135, Asuc_0384, Asuc_0226, Asuc_1690

Subsystem: Cysteine Metabolism